# CCL3
Type: peptide

Targets:
1. CCR1 [CCR1] (agonist, full agonist; pKi 7.8-10.2; human; PMID 12381680, 11170631, 9624164, 8530354)
2. CCR5 [CCR5] (agonist, full agonist; pKi 8.0-8.9; human; PMID 11170631, 16298345, 9790730)